MNXR113769: UDP-alpha-D-kanosamine:2'-deamino-2'-hydroxyparomamine 1-alpha-D-kanosaminyltransferase

Reaction: UDP + H(+) + kanamycin X = UDP-alpha-D-kanosamine + 2'-deamino-2'-hydroxyparomamine
Mass and charge balanced.
Compounds:
- UDP (MNXM1102128; chebi:58223), C9H11N2O12P2, charge -3, SMILES O=C1C=CN([C@@H]2O[C@H](COP(=O)([O-])OP(=O)([O-])[O-])[C@@H](O)[C@H]2O)C(=O)N1
- H(+) (MNXM1; mnx:PROTON), H, charge 1, SMILES [H+]
- kanamycin X (MNXM58923; chebi:72756), C18H38N3O12, charge 3, SMILES [NH3+][C@@H]1[C@@H](O)[C@@H](O[C@@H]2[C@@H](O)[C@H](O[C@H]3O[C@H](CO)[C@@H](O)[C@H](O)[C@H]3O)[C@@H]([NH3+])C[C@H]2[NH3+])O[C@H](CO)[C@H]1O
- UDP-alpha-D-kanosamine (MNXM5979; chebi:71964), C15H24N3O16P2, charge -1, SMILES [NH3+][C@@H]1[C@@H](O)[C@@H](OP(=O)([O-])OP(=O)([O-])OC[C@H]2O[C@@H](N3C=CC(=O)NC3=O)[C@H](O)[C@@H]2O)O[C@H](CO)[C@H]1O
- 2'-deamino-2'-hydroxyparomamine (MNXM97097; chebi:65071), C12H26N2O8, charge 2, SMILES [NH3+][C@@H]1C[C@H]([NH3+])[C@@H](O[C@H]2O[C@H](CO)[C@@H](O)[C@H](O)[C@H]2O)[C@H](O)[C@H]1O
EC numbers: 2.4.1.-; 2.4.1.301 (2'-deamino-2'-hydroxyneamine 1-alpha-D-kanosaminyltransferase)

The same reaction in each source database:
- KEGG R10427 (UDP-alpha-D-kanosamine:2'-deamino-2'-hydroxyparomamine 1-alpha-D-kanosaminyltransferase): UDP-kanosamine + 2'-Deamino-2'-hydroxyparomamine <=> UDP + Kanamycin X
- MetaCyc RXN-13124: 2'-deamino-2'-hydroxyparomamine + UDP-alpha-D-kanosamine => kanamycin X + UDP + H+
- Rhea 35791: 2'-deamino-2'-hydroxyparomamine + UDP-alpha-D-kanosamine = kanamycin X + UDP + H(+)
- ModelSEED rxn23403 (2'-deamino-2'-hydroxyparomamine kanosaminyltransferase; RXN-13124.c; UDP-alpha-D-kanosamine:2'-deamino-2'-hydroxyparomamine 1-alpha-D-kanosaminyltransferase): UDP-kanosamine + 2'-deamino-2'-hydroxyparomamine = UDP + kanamycin X
